EC 4.2.1.2: fumarate hydratase (BRENDA) (part 3 of 5)
Reaction: (S)-malate = fumarate + H2O

Protein in Paraburkholderia xenovorans: fumC (Q13VI0), Bxe_A3136 (Q141Z6) [Kronen 2015a]
Natural substrates and products in Paraburkholderia xenovorans: mesaconate + H2O -> (S)-citramalate (mesaconase activity of class I fumarase contributes to mesaconate utilization by Burkholderia xenovorans. Mesaconate is metabolized through its hydration to (S)-citramalate. The first reaction of the pathway, the mesaconate hydratase (mesaconase) reaction, is catalyzed by a class I fumarase. The latter compound is then metabolized to acetyl-CoA and pyruvate with the participation of two enzymes of the itaconate degradation pathway, a promiscuous itaconate-CoA transferase able to activate (S)-citramalate in addition to itaconate and (S)-citramalyl-CoA lyase) [Kronen 2015a]
Substrates and products in Paraburkholderia xenovorans: (S)-citramalate <=> mesaconate + H2O [Kronen 2015a]; (S)-malate <=> fumarate + H2O [Kronen 2015a]; fumarate + H2O <=> L-malate [Kronen 2015a]; fumarate + H2O <=> (S)-malate [Kronen 2015a]; L-malate <=> fumarate + H2O [Kronen 2015a]; mesaconate + H2O <=> (S)-citramalate [Kronen 2015a]; no activity with either mesaconate or (S)-citramalate [Kronen 2015a]; no substrate: mesaconate [Kronen 2015a]
Metals and ions in Paraburkholderia xenovorans: Fe2+ (storage of the protein for 6 months leads to almost complete loss of its activity, which can be fully restored by the reactivation with Fe2+ and thiol) [Kronen 2015a]
Activators (+) in Paraburkholderia xenovorans: thiol (storage of the protein for 6 months leads to almost complete loss of its activity, which can be fully restored by the reactivation with Fe2+ and thiol) [Kronen 2015a]
KM in Paraburkholderia xenovorans: 0.03 mM for mesaconate (pH 8.0, 30°C) [Kronen 2015a]; 0.03 mM for mesaconate (pH 6.9, 30°C) [Kronen 2015a]; 0.1 mM for fumarate (pH 8.0, 30°C) [Kronen 2015a]; 0.1 mM for fumarate (pH 6.9, 30°C) [Kronen 2015a]; 0.138 mM for fumarate (pH 8.0, 30°C) [Kronen 2015a]; 0.138 mM for fumarate (pH 6.9, 30°C) [Kronen 2015a]; 0.28 mM for (S)-malate (pH 8.0, 30°C) [Kronen 2015a]; 0.28 mM for L-malate (pH 6.9, 30°C) [Kronen 2015a]; 0.42 mM for (S)-malate (pH 8.0, 30°C) [Kronen 2015a]; 0.42 mM for L-malate (pH 6.9, 30°C) [Kronen 2015a]; 0.52 mM for (S)-citramalate (pH 8.0, 30°C) [Kronen 2015a]; 0.52 mM for (S)-citramalate (pH 6.9, 30°C) [Kronen 2015a]
kcat/KM in Paraburkholderia xenovorans: 131 mM-1 s-1 for (S)-citramalate (pH 8.0, 30°C) [Kronen 2015a]; 131 mM-1 s-1 for (S)-citramalate (pH 6.9, 30°C) [Kronen 2015a]; 320 mM-1 s-1 for (S)-malate (pH 8.0, 30°C) [Kronen 2015a]; 320 mM-1 s-1 for L-malate (pH 6.9, 30°C) [Kronen 2015a]; 398 mM-1 s-1 for (S)-malate (pH 8.0, 30°C) [Kronen 2015a]; 398 mM-1 s-1 for L-malate (pH 6.9, 30°C) [Kronen 2015a]; 2200 mM-1 s-1 for fumarate (pH 8.0, 30°C) [Kronen 2015a]; 2200 mM-1 s-1 for fumarate (pH 6.9, 30°C) [Kronen 2015a]; 2800 mM-1 s-1 for fumarate (pH 8.0, 30°C) [Kronen 2015a]; 2800 mM-1 s-1 for fumarate (pH 6.9, 30°C) [Kronen 2015a]; 3600 mM-1 s-1 for mesaconate (pH 8.0, 30°C) [Kronen 2015a]; 3600 mM-1 s-1 for mesaconate (pH 6.9, 30°C) [Kronen 2015a]
Function in Paraburkholderia xenovorans: metabolism (mesaconase activity of the promiscuous fumarase/mesaconase contributes to mesaconate utilization by Burkholderia xenovorans. Mesaconate is metabolized through its hydration to (S)-citramalate. The first reaction of the pathway, the mesaconate hydratase (mesaconase) reaction, is catalyzed by a class I fumarase. The latter compound is then metabolized to acetyl-CoA and pyruvate with the participation of two enzymes of the itaconate degradation pathway, a promiscuous itaconate-CoA transferase able to activate (S)-citramalate in addition to itaconate and (S)-citramalyl-CoA lyase) [Kronen 2015a]; physiological function (Paraburkholderia xenovorans is able to grow on itaconate and mesaconate (i.e. methylfumarate). Mesaconate is metabolized through its hydration to (S)-citramalate, which is then metabolized to acetyl-CoA and pyruvate. The first reaction of the pathway, the mesaconate hydratase (mesaconase) reaction, is catalyzed by class I fumarase Bxe_A3136) [Kronen 2015a]; physiological function (the enzyme (Bxe_A3136) is in fact a promiscuous fumarase/mesaconase. It has similar efficiencies (kcat/Km) for both fumarate and mesaconate hydration. This promiscuity is physiologically relevant, as it allows the growth of this bacterium on mesaconate as a sole carbon and energy source) [Kronen 2015a]
Expression in Paraburkholderia xenovorans: up-regulated (expression is induced by growth on acetate and mesaconate) [Kronen 2015a]
Molecular weight in Paraburkholderia xenovorans: 50000 Da (SDS-PAGE) [Kronen 2015a]; 60000 Da (SDS-PAGE) [Kronen 2015a]
pH optimum in Paraburkholderia xenovorans: 8 (assay at) [Kronen 2015a]
Temperature optimum in Paraburkholderia xenovorans: 30 °C (assay) [Kronen 2015a]
Storage in Paraburkholderia xenovorans: storage of the protein for 6 months leads to almost complete loss of its activity, which can be fully restored by the reactivation with Fe2+ and thiol [Kronen 2015a]
Oxidation stability in Paraburkholderia xenovorans: the enzyme is oxygen-sensitive, and the aerobically measured activity of the (aerobically) purified protein is relatively low. The incubation of the enzyme with Fe2+ and thiol and following measurement of the activity under strictly anaerobic conditions leads to an 4fold increase in fumarate hydratase activity [Kronen 2015a]
Cloning in Paraburkholderia xenovorans: expression in Escherichia coli [Kronen 2015a]
Application in Paraburkholderia xenovorans: synthesis (use of tryptophan synthase in the generation of L-dihalotryptophans and L-alkynyltryptophans) [Kronen 2015a]
Names used in Paraburkholderia xenovorans: Bxe_A1038 [Kronen 2015a]; Bxe_A3136 [Kronen 2015a]; class II fumarase [Kronen 2015a]; fumarase/mesaconase [Kronen 2015a]

Protein in Saccharolobus solfataricus: DSM 1616 [Puchegger 1990]; fumC (P39461) [Colombo 1994]
Substrates and products in Saccharolobus solfataricus: (S)-malate <=> fumarate + H2O [Puchegger 1990]; fumarate + H2O <=> L-malate [Puchegger 1990, Colombo 1994]; no activity with D-malate, maleate, citramalate and citrate [Puchegger 1990]
Inhibitors (-) in Saccharolobus solfataricus: 2-propanol (15-20% of maximum activity when assayed in 40% (v/v) 2-propanol) [Puchegger 1990]; ethanol (15-20% of maximum activity when assayed in 40% (v/v) ethanol) [Puchegger 1990]; K3PO4 (10 mM) [Puchegger 1990]; methanol (94% of maximum activity when assayed in 40% (v/v) methanol) [Puchegger 1990]; phosphate [Puchegger 1990]
KM in Saccharolobus solfataricus: 0.125 mM for fumarate [Puchegger 1990]; 0.125 mM for fumarate (pH 7.5, 70°C) [Puchegger 1990]; 0.3 mM for (S)-malate [Puchegger 1990]; 0.3 mM for (S)-malate (pH 7.5, 70°C) [Puchegger 1990]
Specific activity in Saccharolobus solfataricus: 205 µmol/min/mg [Puchegger 1990]; 205 µmol/min/mg (pH 7.5, 70°C) [Puchegger 1990]
Subunits in Saccharolobus solfataricus: tetramer (4 * 45000, SDS-PAGE) [Puchegger 1990]
Molecular weight in Saccharolobus solfataricus: 45000 Da (4 * 45000, SDS-PAGE) [Puchegger 1990]; 160000 Da (sucrose density gradient centrifugation) [Puchegger 1990]; 170000 Da (gel filtration) [Puchegger 1990]; 45000 Da (SDS-PAGE) [Colombo 1994]; 47900 Da (calculated from amino acid sequence) [Colombo 1994]
pH optimum in Saccharolobus solfataricus: 7.5 (assay at) [Puchegger 1990]; 8 [Puchegger 1990]
pH range in Saccharolobus solfataricus: 5.5-9 (pH 5.5: 43% of maximal activity, pH 9.0: 70% of maximal activity) [Puchegger 1990]
Temperature optimum in Saccharolobus solfataricus: 70 °C (assay at) [Puchegger 1990]; 85 °C [Puchegger 1990]
Temperature range in Saccharolobus solfataricus: 85-95 °C (inactive at 40°C, 85°C: optimum, 95°C: 66% of maximal activity) [Puchegger 1990]; 85-95 °C (85°C: maximal activity, 95°C: 66% of maximal activity, the enzyme is almost inactive at 40°C) [Puchegger 1990]
pI in Saccharolobus solfataricus: 7.1 (isoelectric focusing) [Puchegger 1990]
Thermal stability in Saccharolobus solfataricus: 70 °C (1 h, stable) [Puchegger 1990]; 85 °C (1 h, stable) [Puchegger 1990]; 90 °C (30 min, 72% of maximal activity) [Puchegger 1990]; 90 °C (30 min, 72% loss of activity) [Puchegger 1990]; 100 °C (30 min, complete loss of activity) [Puchegger 1990]
Stability in Saccharolobus solfataricus: 50% v/v ethanol, 50% v/v methanol, 50% v/v 2-propanol, 4 M urea or 0.1% SDS, stable after treatment for 10 h at room temperature [Puchegger 1990]
Organic solvents in Saccharolobus solfataricus: 2-propanol (50% (v/v), 10 h at room temperature, no significant loss of activity, slight loss of activity after 14 days) [Puchegger 1990]; Ethanol (50% (v/v), 10 h at room temperature, no significant loss of activity, slight loss of activity after 14 days) [Puchegger 1990]; Methanol (50% (v/v), 10 h at room temperature, no significant loss of activity, slight loss of activity after 14 days) [Puchegger 1990]; SDS (0.1% (v/v), 10 h at room temperature, no significant loss of activity, slight loss of activity after 14 days) [Puchegger 1990]; urea (0.1% (v/v), 10 h at room temperature, no significant loss of activity, slight loss of activity after 14 days) [Puchegger 1990]
Cloning in Saccharolobus solfataricus: expressed in Escherichia coli strain JM109 [Colombo 1994]
Names used in Saccharolobus solfataricus: class II fumarase [Colombo 1994]; fumarase [Colombo 1994]

Protein in Saccharomyces cerevisiae: studied in [Alberty 1961, Wu 1987, Keruchenko 1992, Mizobata 1998, Sass 2001, Sass 2003, Yogev 2007, Karniely 2006, Regev-Rudzki 2008, Yogev 2010]; FUM1 (P08417) [Weaver 1998, Singh 2006]; strains BY4741 and BY4743 [Regev-Rudzki 2009]
Substrates and products in Saccharomyces cerevisiae: (S)-malate <=> fumarate + H2O [Alberty 1961, Keruchenko 1992]; fumarate + H2O <=> L-malate [Alberty 1961, Keruchenko 1992]; (S)-malate -> fumarate + H2O [Mizobata 1998, Regev-Rudzki 2009]; fumarate + H2O -> L-malate [Regev-Rudzki 2008]
Activators (+) in Saccharomyces cerevisiae: acetate (0.2 M, activation) [Keruchenko 1992]
Inhibitors (-) in Saccharomyces cerevisiae: sulfhydryl reagents [Alberty 1961]
Specific activity in Saccharomyces cerevisiae: 1150 µmol/min/mg [Keruchenko 1992]
Function in Saccharomyces cerevisiae: physiological function (metabolites of the glyoxylate shunt act as nanosensors for fumarase subcellular targeting and distribution. Glyoxylate shunt deletion mutants exhibit an altered fumarase dual distribution. Expression levels of Cit2 affect dual targeting of fumarase. Amount of cytosolic fumarase is drastically reduced in the DELTAcit2 strain, when compared with the wild-type strain. Proportion of fumarase activity is very low in the cytosolic versus mitochondrial fractions obtained from DELTAcit2 and wild-type plus pCit2 strains when compared with the wild-type or DELTAcit2 plus pCit2 strains, in which the fumarase activity is divided equally between the corresponding subcellular fractions) [Regev-Rudzki 2009]; malfunction (increased sensitivity (10-100fold) of the FUM1 mutant strain to ionizing radiation, to the presence of hydroxyurea and to double-strand breaks when compared to the wild-type. Cytosolic absence of fumarase in yeast with a DELTAfum1 chromosomal deletion can be complemented by human fumarase. Fumaric acid (25 mM) complements the phenotype of fumarase cytosolic absence. FUM1 mutant strain sensitivity to double-strand breaks can be complemented by catalytically active pDELTAMTS-FUM1 but not by the corresponding H153R mutant) [Yogev 2010]; physiological function (cytosolic fumarase plays a role in the cellular response to double-strand breaks. Fumarase enzymatic activity is required for its DNA damage protective function. Fumarase activity is also required for the extra-mitochondrial function of fumarase) [Yogev 2010]
Expression in Saccharomyces cerevisiae: up-regulated (level of fumarase mRNA is upregulated both in the DELTacit2 and wild-type plus pCit2 strains. Approximately 2fold higher Fum1 mRNA level in a DELTAcit2 strain when compared with the wild-type strain. Significant increase in fumarase expression and cellular enzymatic activity in the glyoxylate deletion strains: DELTAmls1, DELTAicl1, DELTAaco1and DELTAcit2. Succinic acid in the growth medium affects fumarase dual distribution, succinic acid directly interacts with fumarase and slows down its folding thereby causing more fumarase to be fully imported into mitochondria) [Regev-Rudzki 2009]; up-regulated (is overexpressed in response to DNA damage) [Yogev 2010]
Localisation in Saccharomyces cerevisiae: cytoplasm [Wu 1987]; mitochondrion [Wu 1987, Singh 2006, Regev-Rudzki 2009, Yogev 2010]; cytosol (mitochondrial and cytosolic isoforms are derivatives of a single translation product and have identical amino termini) [Sass 2001]; mitochondrion (mitochondrial and cytosolic isoforms are derivatives of a single translation product and have identical amino termini) [Sass 2001]; cytosol (translation product of the FUM1 gene, distribution can be affected by hsp70 molecular chaperones) [Sass 2003]; mitochondrion (translation product of the FUM1 gene, distribution can be affected by hsp70 molecular chaperones) [Sass 2003]; cytosol [Karniely 2006, Regev-Rudzki 2008, Regev-Rudzki 2009, Yogev 2010]; mitochondrion (the presequence of fumarase is exposed to the cytosol during import into mitochondria) [Karniely 2006]; nucleus (is localized in the nucleus after DNA damage) [Yogev 2010]
Variants in Saccharomyces cerevisiae: isolation of fumarase mutants in which dual targeting (to cytosol and mitochondria) is abolished because of perturbation of its conformation [Sass 2003]; H153R (is catalytically inactive since it does not complement a fumarase knockout strain with respect to its TCA cycle function. Yeast strains expressing the mutant protein do not grow on glycerol as the sole energy and carbon source) [Yogev 2010]
Subunits in Saccharomyces cerevisiae: tetramer (4 * 50000, SDS-PAGE) [Keruchenko 1992]; tetramer [Mizobata 1998]
Molecular weight in Saccharomyces cerevisiae: 50000 Da (4 * 50000, SDS-PAGE) [Keruchenko 1992]
pH stability in Saccharomyces cerevisiae: 4.5-8.2 (stable) [Keruchenko 1992]
Thermal stability in Saccharomyces cerevisiae: 50 °C (complete inactivation within several seconds) [Keruchenko 1992]
Stability in Saccharomyces cerevisiae: mitochondrially targeted fumarase harboring a tobacco etch virus protease recognition sequence is efficiently cleaved by the mitochondrial but not by the cytosolic tobacco etch virus protease. Fumarase is readily cleaved by cytosolic tobacco etch virus when its import into mitochondria is slowed down by either disrupting the activity of the TOMcomplex, lowering the growth temperature, or reducing the inner membrane electrochemical potential [Yogev 2007]
Storage in Saccharomyces cerevisiae: -4°C, stable for at least 6 months [Keruchenko 1992]
Crystal structure in Saccharomyces cerevisiae: native and recombinant enzyme, native fumarase is crystallized in the presence of the competitive inhibitor meso-tartrate [Weaver 1998]; fumarase complex with meso-tartaric acid [Keruchenko 1992]
Cloning in Saccharomyces cerevisiae: plasmid encoding fumarase lacking an MTS transformed into the wild-type, DELTAcit2 and R strains [Regev-Rudzki 2009]; mutant fumarase derivative lacking the MTS expressed in the FUM1 mutant strain, expressing the site-specific HO double-stranded DNA endonuclease [Yogev 2010]
Names used in Saccharomyces cerevisiae: fumarase [Regev-Rudzki 2008, Regev-Rudzki 2009, Yogev 2010]; FUM1 [Regev-Rudzki 2009]

Protein in Rattus norvegicus: studied in [Kobayashi 1981, Tuboi 1986, Bowes 2007, Tian 2009, Nielsen 2017]; Fh (P14408) [Usa 2017]
Substrates and products in Rattus norvegicus: (S)-malate <=> fumarate + H2O [Kobayashi 1981]; fumarate + H2O <=> L-malate [Kobayashi 1981]; (S)-malate -> fumarate + H2O [Tian 2009]
KM in Rattus norvegicus: 0.013 mM for fumarate (cytosolic enzyme) [Kobayashi 1981]; 0.14 mM for (S)-malate (mitochondrial enzyme) [Kobayashi 1981]
Specific activity in Rattus norvegicus: 721 µmol/min/mg (mitochondrial enzyme) [Kobayashi 1981]; 730 µmol/min/mg (cytosolic enzyme) [Kobayashi 1981]; specific activity of fumarase is 2.9fold higher in SS-13BN rats [Tian 2009]
Function in Rattus norvegicus: physiological function (presence of lysine at amino acid position 481 in Dahl salt-sensitive rats and glutamic acid in Brown Norway and SS-13BN rats. The variation K481E likely contributes to the much higher specific activity of fumarase in SS-13BN rats. Total fumarase activity is significantly lower in the kidneys of Dahl salt-sensitive rats compared with SS-13BN rats, despite an apparent compensatory increase in fumarase abundance in Dahl salt-sensitive rats) [Tian 2009]
Localisation in Rattus norvegicus: cytosol [Kobayashi 1981, Tuboi 1986]; mitochondrion (cytosolic fumarase and mitochondrial fumarase are identical products of the same nuclear gene) [Kobayashi 1981]; mitochondrion [Tuboi 1986]; endoplasmic reticulum (in thin sections from kidney, liver, heart, adrenal gland and anterior pituitary, strong and specific labeling due to fumarase antibody is only detected in mitochondria. In pancreatic acinar cells, in addition to mitochondria, highly significant labeling is also observed in the zymogen granules and endoplasmic reticulum) [Bowes 2007]; mitochondrion (in thin sections from kidney, liver, heart, adrenal gland and anterior pituitary, strong and specific labeling due to fumarase antibody is only detected in mitochondria. In pancreatic acinar cells, in addition to mitochondria, highly significant labeling is also observed in the zymogen granules and endoplasmic reticulum) [Bowes 2007]; zymogen granule (in thin sections from kidney, liver, heart, adrenal gland and anterior pituitary, strong and specific labeling due to fumarase antibody is only detected in mitochondria. In pancreatic acinar cells, in addition to mitochondria, highly significant labeling is also observed in the zymogen granules and endoplasmic reticulum) [Bowes 2007]
Source tissue in Rattus norvegicus: liver [Kobayashi 1981, Tuboi 1986, Bowes 2007]; adenohypophysis [Bowes 2007]; adrenal gland [Bowes 2007]; heart [Bowes 2007]; kidney [Bowes 2007, Tian 2009]; renal medulla [Tian 2009]
Post-translational modification in Rattus norvegicus: proteolytic modification (the precursor of the mitochondrial enzyme has a larger molecular weight than the mature enzyme, whereas the precursor for the cytosolic enzyme has the same molecular weight as the mature enzyme. These two precursors of fumarase are coded by two different mRNAs) [Tuboi 1986]
Variants in Rattus norvegicus: K481E (the activity of fumarase is lower in Dahl salt-sensitive SS rats compared with SS.13BN rats. SS.13BN rats have a Brown Norway (BN) allele of fumarase and exhibit attenuated hypertension. The SS allele of fumarase differs from the BN allele by a K481E sequence variation) [Usa 2017]
Subunits in Rattus norvegicus: tetramer (4 * 49000, SDS-PAGE in presence of 8 M urea) [Kobayashi 1981]; tetramer (4 * 45000) [Tuboi 1986]
Molecular weight in Rattus norvegicus: 49000 Da (4 * 49000, SDS-PAGE in presence of 8 M urea) [Kobayashi 1981]; 195000 Da (calculation from amino acid analysis) [Kobayashi 1981]; 200000 Da (sucrose density gradient centrifugation) [Kobayashi 1981]; 45000 Da (4 * 45000) [Tuboi 1986]; 180000 Da [Tuboi 1986]
pH optimum in Rattus norvegicus: 6.8-7.5 [Kobayashi 1981]
Cloning in Rattus norvegicus: entire protein-coding region of fumarase cDNA cloned from Dahl salt-sensitive, SS-13BN, and Brown Norway rats. PCR product inserted into the T-easy vector and propagated in competent Escherichia coli [Tian 2009]
Application in Rattus norvegicus: medicine (elevation of total fumarase activity may attenuate the development of hypertension) [Usa 2017]; medicine (the degradation of cell membranes in connection with necrosis leads to elevated fumarase activity in plasma and urine and hyperpolarized [1,4-13C2]malate production 24 h after reperfusion correlates with renal necrosis in a 40-min unilateral ischemic rat model. Fumarase activity screening on bio-fluids can detect injury severity. After verification of renal injury by bio-fluid analysis the precise injury location can be monitored by in vivo measurements of the fumarase activity non-invasively by hyperpolarized [1,4-13C]fumarate magnetic resonance imaging) [Nielsen 2017]
Names used in Rattus norvegicus: fumarase [Tian 2009]

Protein in Leishmania major: studied in [Feliciano 2012]
Substrates and products in Leishmania major: S-malate -> fumarate + H2O [Feliciano 2012]
KM in Leishmania major: 1.2 mM for S-malate (pH 8.7, temperature not specified in the publication, aerobic condition, Vmax: 0.5 micromol/min/mg) [Feliciano 2012]; 1.3 mM for fumarate (pH 8.7, temperature not specified in the publication, aerobic condition, Vmax: 1.8 micromol/min/mg) [Feliciano 2012]; 1.9 mM for fumarate (pH 9, temperature not specified in the publication, aerobic condition, Vmax: 44.3 micromol/min/mg) [Feliciano 2012]; 2.3 mM for S-malate (pH 8.7, temperature not specified in the publication, anaerobic condition, Vmax: 11.8 micromol/min/mg) [Feliciano 2012]; 2.5 mM for fumarate (pH 8.7, temperature not specified in the publication, anaerobic condition, Vmax: 26.4 micromol/min/mg) [Feliciano 2012]; 5.7 mM for S-malate (pH 9, temperature not specified in the publication, aerobic condition, Vmax: 22.7 micromol/min/mg) [Feliciano 2012]; 5.7 mM for fumarate (pH 9, temperature not specified in the publication, anaerobic condition, Vmax: 186 micromol/min/mg) [Feliciano 2012]; 12.6 mM for S-malate (pH 9, temperature not specified in the publication, anaerobic condition, Vmax: 138 micromol/min/mg) [Feliciano 2012]
kcat in Leishmania major: 0.55 s-1 for S-malate (pH 8.7, temperature not specified in the publication, aerobic condition) [Feliciano 2012]; 1.9 s-1 for fumarate (pH 8.7, temperature not specified in the publication, aerobic condition) [Feliciano 2012]; 12.9 s-1 for S-malate (pH 8.7, temperature not specified in the publication, anaerobic condition) [Feliciano 2012]; 24.9 s-1 for S-malate (pH 9, temperature not specified in the publication, aerobic condition) [Feliciano 2012]; 28.3 s-1 for fumarate (pH 8.7, temperature not specified in the publication, anaerobic condition) [Feliciano 2012]; 48.6 s-1 for fumarate (pH 9, temperature not specified in the publication, aerobic condition) [Feliciano 2012]; 151.4 s-1 for S-malate (pH 9, temperature not specified in the publication, anaerobic condition) [Feliciano 2012]; 204.2 s-1 for fumarate (pH 9, temperature not specified in the publication, anaerobic condition) [Feliciano 2012]
Localisation in Leishmania major: cytosol [Feliciano 2012]; glycosome [Feliciano 2012]; mitochondrion [Feliciano 2012]
Molecular weight in Leishmania major: 61100 Da (calculated from cDNA) [Feliciano 2012]; 62600 Da (calculated from cDNA) [Feliciano 2012]
pH optimum in Leishmania major: 8.7 [Feliciano 2012]; 9 [Feliciano 2012]
Thermal stability in Leishmania major: 56.3 °C (melting temperature) [Feliciano 2012]; 57.7 °C (melting temperature) [Feliciano 2012]
Cloning in Leishmania major: expressed in Escherichia coli as His-tagged fusion proteins [Feliciano 2012]
Purification in Leishmania major: using Ni-NTA chromatography [Feliciano 2012]
Names used in Leishmania major: LmFH-1 [Feliciano 2012]; LmFH-2 [Feliciano 2012]; LmjF24.0320 [Feliciano 2012]; LmjF29.1960 [Feliciano 2012]

Protein in Escherichia coli O157:H7: studied in [Kronen 2015b]
Natural substrates and products in Escherichia coli O157:H7: mesaconate + H2O <=> (S)-citramalate [Kronen 2015b]
Substrates and products in Escherichia coli O157:H7: (2S,3S)-tartrate -> oxaloacetate + H2O [Kronen 2015b]; (S)-citramalate <=> mesaconate + H2O [Kronen 2015b]; (S)-malate <=> fumarate + H2O [Kronen 2015b]; fumarate + H2O <=> (S)-malate (heterologously produced FumD is a promiscuous mesaconase/fumarase with a 2- to 3-fold preference for mesaconate over fumarate) [Kronen 2015b]; mesaconate + H2O <=> (S)-citramalate (heterologously produced FumD is a promiscuous mesaconase/fumarase with a 2- to 3-fold preference for mesaconate over fumarate) [Kronen 2015b]
Metals and ions in Escherichia coli O157:H7: Fe2+ (aerobic purification results in inactive protein, which can only partly be reactivated with Fe2+ and thiol) [Kronen 2015b]
Activators (+) in Escherichia coli O157:H7: thiol (aerobic purification results in inactive protein, which can only partly be reactivated with Fe2+ and thiol) [Kronen 2015b]
KM in Escherichia coli O157:H7: 0.15 mM for mesaconate (pH 6.9, 37°C) [Kronen 2015b]; 0.2 mM for (S)-malate (pH 6.9, 37°C) [Kronen 2015b]; 0.9 mM for fumarate (pH 6.9, 37°C) [Kronen 2015b]; 0.92 mM for (S)-citramalate (pH 6.9, 37°C) [Kronen 2015b]; 2.6 mM for (2S,3S)-tartrate (pH 6.9, 37°C) [Kronen 2015b]
kcat/KM in Escherichia coli O157:H7: 0.05 mM-1 s-1 for (2S,3S)-tartrate (pH 6.9, 37°C) [Kronen 2015b]; 110 mM-1 s-1 for (S)-citramalate (pH 6.9, 37°C) [Kronen 2015b]; 260 mM-1 s-1 for (S)-malate (pH 6.9, 37°C) [Kronen 2015b]; 750 mM-1 s-1 for fumarate (pH 6.9, 37°C) [Kronen 2015b]; 2000 mM-1 s-1 for mesaconate (pH 6.9, 37°C) [Kronen 2015b]
Function in Escherichia coli O157:H7: metabolism (the enzyme participates in the methylaspartate pathway of glutamate fermentation as well as in the metabolism of various C5-dicarboxylic acids such as mesaconate or L-threo-beta-methylmalate. fumD is clustered with the key genes for two enzymes of the methylaspartate pathway of glutamate fermentation, glutamate mutase and methylaspartate ammonia lyase, converting glutamate to mesaconate) [Kronen 2015b]
Molecular weight in Escherichia coli O157:H7: 60000 Da (SDS-PAGE) [Kronen 2015b]; 60105 Da (calculated from sequence) [Kronen 2015b]
pH optimum in Escherichia coli O157:H7: 6.9 (assay at) [Kronen 2015b]
Temperature optimum in Escherichia coli O157:H7: 37 °C (assay at) [Kronen 2015b]
Oxidation stability in Escherichia coli O157:H7: aerobic purification results in inactive protein, which can only partly be reactivated with Fe2+ and thiol [Kronen 2015b]
Cloning in Escherichia coli O157:H7: expression in Escherichia coli lysY [Kronen 2015b]
Names used in Escherichia coli O157:H7: FumD [Kronen 2015b]; mesaconase/fumarase [Kronen 2015b]

Protein in Thermus thermophilus: AS-15-1, class II fumarase [Mizobata 1998]; fumC (Q5SKT5) [Liu 2015]
Substrates and products in Thermus thermophilus: (S)-malate -> fumarate + H2O [Mizobata 1998, Liu 2015]
Activators (+) in Thermus thermophilus: phosphate [Mizobata 1998]
KM in Thermus thermophilus: 0.12 mM for (S)-malate (pH 6.5, 50 mM MOPS-NaOH buffer) [Mizobata 1998]; 0.33 mM for (S)-malate (pH 7.0, 50 mM MOPS-NaOH buffer) [Mizobata 1998]; 1 mM for (S)-malate (pH 7.5, 50 mM MOPS-NaOH buffer) [Mizobata 1998]; 2 mM for (S)-malate (pH 6.5, 50 mM potassium phosphate buffer) [Mizobata 1998]; 14 mM for (S)-malate (pH 7.5, 50 mM potassium phosphate buffer) [Mizobata 1998]
Specific activity in Thermus thermophilus: 1300 µmol/min/mg [Mizobata 1998]; 385 µmol/min/mg (pH 7.8, 70°C) [Liu 2015]
Subunits in Thermus thermophilus: tetramer (4 * 46000, SDS-PAGE) [Mizobata 1998]; x * 50000, SDS-PAGE [Liu 2015]
Molecular weight in Thermus thermophilus: 46000 Da (4 * 46000, SDS-PAGE) [Mizobata 1998]; 198000 Da (gel filtration) [Mizobata 1998]
pH optimum in Thermus thermophilus: 7.5-8.5 [Mizobata 1998]
Temperature optimum in Thermus thermophilus: 85 °C [Mizobata 1998]
Temperature range in Thermus thermophilus: 50-100 °C (50°C: about 30% of maximal activity, 100°C: about 80% of maximal activity) [Mizobata 1998]
Thermal stability in Thermus thermophilus: 75 °C (24 h, 10% loss of activity) [Mizobata 1998]; 90 °C (24 h, 20% loss of activity) [Mizobata 1998]; 70 °C (30 min, no significant loss of activity) [Liu 2015]
Stability in Thermus thermophilus: 0.8 M guanidine hydrochloride, 50% loss of activity after 5 min at 75°C, complete inactivation at concentrations above 1.5 M [Mizobata 1998]
Organic solvents in Thermus thermophilus: Ethylene glycol (in presence of 70 % ethylene glycol, about 47 % L-malic acid is converted to fumaric acid, at 50 % ethylene glycol 38 % conversion occurs and at 30 % ethylene glycol 32 % conversion, respectively. After 2 days, no significant loss of activity in 50 % ethylene glycol is observed, in 70 % ethylene glycol, 80 % activity of the fumarase remain) [Liu 2015]
Application in Thermus thermophilus: synthesis (highly stable enzyme would be ideal for use in various industrial processes, especially since the specific activity is also very high) [Mizobata 1998]; synthesis (synthesis of fumarate in 50% ethylene glycol to shift the reaction equilibrium to fumaric acid. 54.7% conversion is observed using fumarase for transforming 1 mmol L-malic acid. 27% total yield is obtained with 99% purity) [Liu 2015]
Names used in Thermus thermophilus: FumC [Liu 2015]

References:
[Alberty 1961] Alberty, R.A. Fumarase (1961), The Enzymes, 2nd Ed (Boyer, P. D. , Lardy, H. , Myrbäck, K. , eds. ), 5, 531-544.
[Wu 1987] Wu, M.; Tzagoloff, A. Mitochondrial and cytoplasmic fumarases in Saccharomyces cerevisiae are encoded by a single nuclear gene FUM1 (1987), J. Biol. Chem., 262, 12275-12282.
[Kobayashi 1981] Kobayashi, K.; Yamanishi, T.; Tuboi, S. Physicochemical, catalytic, and immunochemical properties of fumarases crystallized separately from mitochondrial and cytosolic fractions of rat liver (1981), J. Biochem., 89, 1923-1931.
[Tuboi 1986] Tuboi, S.; Sato, M.; Ono, H.; Kobayashi, K.; Hiraga, K. Mechanism of synthesis and localization of mitochondrial and cytosolic fumarases in rat liver (1986), Adv. Enzyme Regul., 25, 461-484.
[Weaver 1998] Weaver, T.; Lees, M.; Zaitsev, V.; Zaitseva, I.; Duke, E.; Lindley, P.; McSweeny, S.; Svensson, A.; Keruchenko, J.; Keruchenko, I.; Gladilin, K.; Banaszak, L. Crystal structures of native and recombinant yeast fumarase (1998), J. Mol. Biol., 280, 431-442.
[Puchegger 1990] Puchegger, S.; Redl, B.; Stöpfler, G. Purification and properties of a thermostable fumarate hydratase from the archaeobacterium Sulfolobus solfataricus (1990), J. Gen. Microbiol., 136, 1537-1541.
[Keruchenko 1992] Keruchenko, J.S.; Keruchenko, I.D.; Gladilin, K.L.; Zaitsev, V.; Chiragadze, N.Y. Purification, characterization and preliminary X-ray study of fumarase from Saccharomyces cerevisiae (1992), Biochim. Biophys. Acta, 1122, 85-92.
[Mizobata 1998] Mizobata, T.; Fujioka, T.; Yamasaki, F.; Hidaka, M.; Nagai, J.; Kawata, Y. Purification and characterization of a thermostable class II fumarase from Thermus thermophilus (1998), Arch. Biochem. Biophys., 355, 49-55.
[Sass 2001] Sass, E.; Blachinsky, E.; Karniely, S.; Pines, O. Mitochondrial and cytosolic isoforms of yeast fumarase are derivatives of a single translation product and have identical amino termini (2001), J. Biol. Chem., 276, 46111-46117.
[Sass 2003] Sass, E.; Karniely, S.; Pines, O. Folding of fumarase during mitochondrial import determines its dual targeting in yeast (2003), J. Biol. Chem., 278, 45109-45116.
[Singh 2006] Singh, B.; Gupta, R.S. Mitochondrial import of human and yeast fumarase in live mammalian cells: retrograde translocation of the yeast enzyme is mainly caused by its poor targeting sequence (2006), Biochem. Biophys. Res. Commun., 346, 911-918.
[Colombo 1994] Colombo, S.; Grisa, M.; Tortora, P.; Vanoni, M. Molecular cloning, nucleotide sequence and expression of a Sulfolobus solfataricus gene encoding a class II fumarase (1994), FEBS Lett., 337, 93-98.
[Bowes 2007] Bowes, T.; Singh, B.; Gupta, R.S. Subcellular localization of fumarase in mammalian cells and tissues (2007), Histochem. Cell Biol., 127, 335-346.
[Yogev 2007] Yogev, O.; Karniely, S.; Pines, O. Translation-coupled translocation of yeast fumarase into mitochondria in vivo (2007), J. Biol. Chem., 282, 29222-29229.
[Karniely 2006] Karniely, S.; Regev-Rudzki, N.; Pines, O. The presequence of fumarase is exposed to the cytosol during import into mitochondria (2006), J. Mol. Biol., 358, 396-405.
[Regev-Rudzki 2008] Regev-Rudzki, N.; Yogev, O.; Pines, O. The mitochondrial targeting sequence tilts the balance between mitochondrial and cytosolic dual localization (2008), J. Cell Sci., 121, 2423-2431.
[Tian 2009] Tian, Z.; Liu, Y.; Usa, K.; Mladinov, D.; Fang, Y.; Ding, X.; Greene, A.S.; Cowley, A.W.; Liang, M. Novel role of fumarate metabolism in dahl-salt sensitive hypertension (2009), Hypertension, 54, 255-260.
[Regev-Rudzki 2009] Regev-Rudzki, N.; Battat, E.; Goldberg, I.; Pines, O. Dual localization of fumarase is dependent on the integrity of the glyoxylate shunt (2009), Mol. Microbiol., 72, 297-306.
[Yogev 2010] Yogev, O.; Yogev, O.; Singer, E.; Shaulian, E.; Goldberg, M.; Fox, T.D.; Pines, O. Fumarase: a mitochondrial metabolic enzyme and a cytosolic/nuclear component of the DNA damage response (2010), PLoS Biol., 8, e1000328.
[Feliciano 2012] Feliciano, P.R.; Gupta, S.; Dyszy, F.; Dias-Baruffi, M.; Costa-Filho, A.J.; Michels, P.A.; Nonato, M.C. Fumarate hydratase isoforms of Leishmania major: subcellular localization, structural and kinetic properties (2012), Int. J. Biol. Macromol., 51, 25-31.
[Liu 2015] Liu, Y.; Song, J.; Tan, T.; Liu, L. Production of fumaric acid from L-malic acid by solvent engineering using a recombinant thermostable fumarase from Thermus thermophilus HB8 (2015), Appl. Biochem. Biotechnol., 175, 2823-2831 .
[Kronen 2015a] Kronen, M.; Sasikaran, J.; Berg, I.A. Mesaconase activity of class I fumarase contributes to mesaconate utilization by Burkholderia xenovorans (2015), Appl. Environ. Microbiol., 81, 5632-5638 .
[Usa 2017] Usa, K.; Liu, Y.; Geurts, A.M.; Cheng, Y.; Lazar, J.; Baker, M.A.; Grzybowski, M.; He, Y.; Tian, Z.; Liang, M. Elevation of fumarase attenuates hypertension and can result from a nonsynonymous sequence variation or increased expression depending on rat strain (2017), Physiol. Genomics, 49, 496-504 .
[Kronen 2015b] Kronen, M.; Berg, I.A. Mesaconase/Fumarase FumD in Escherichia coli O157 H7 and promiscuity of Escherichia coli class I fumarases FumA and FumB (2015), PLoS ONE, 10, e0145098 .
[Nielsen 2017] Nielsen, P.M.; Eldirdiri, A.; Bertelsen, L.B.; Jorgensen, H.S.; Ardenkjaer-Larsen, J.H.; Laustsen, C. Fumarase activity an in vivo and in vitro biomarker for acute kidney injury (2017), Sci. Rep., 7, 40812 .